YJL113W (SGD:S000003649)
Organism: Saccharomyces cerevisiae S288C
Type: Gene Ontology causal activity model

Annotated activities:
- YJL113W has DNA-directed DNA polymerase activity [sequence similarity: PMID 9582191]
- YJL113W has RNA binding [sequence similarity: PMID 9582191]
- YJL113W has RNA nuclease activity [sequence similarity: PMID 9582191]
- YJL113W has RNA-directed DNA polymerase activity [sequence similarity: PMID 9582191]
- YJL113W acts in retrotransposition [sequence similarity: PMID 9582191]
- YJL113W has peptidase activity [sequence similarity: PMID 9582191]
- YJL113W has zinc ion binding [automatically integrated combinatorial: PMID 30358795]
Other statements:
- YJL113W (located in mitochondrion) [high throughput direct assay: PMID 16823961]
- YJL113W (located in nucleus) [direct assay: PMID 9448009]
- YJL113W (located in retrotransposon nucleocapsid) [sequence similarity: PMID 9582191]